# GALNT16
Organism: Homo sapiens
Identifier: Q8N428
Protein name: Polypeptide N-acetylgalactosaminyltransferase 16

Regulation collected from pathway and interaction resources:
- AR (Androgen receptor) regulates transcription of GALNT16 [HTRIdb; PMID 20610535]

Intercellular roles and location: intracellular, transmembrane, transmembrane predicted